MNXR194115: reaction in the MetaNetX namespace

Reaction: UDP + prunetin-C(8)-beta-D-glucuronide + H(+) = UDP-alpha-D-glucuronate + prunetin
Mass and charge balanced.

The same reaction in each source database:
- Rhea 63616: prunetin + UDP-alpha-D-glucuronate = prunetin-C(8)-beta-D-glucuronide + UDP + H(+)
